Organism: Homo sapiens
Location: Membrane; Single-pass type I membrane protein
General function: Involved in sugar binding
Specific function: May play a role as endocytotic lectin receptor displaying calcium-dependent lectin activity. Internalizes glycosylated ligands from the extracellular space for release in an endosomal compartment via clathrin-mediated endocytosis. May be involved in plasminogen activation system controlling the extracellular level of PLAUR/PLAU, and thus may regulate protease activity at the cell surface. May contribute to cellular uptake, remodeling and degradation of extracellular collagen matrices. May play a role during cancer progression as well as in other chronic tissue destructive diseases acting on collagen turnover. May participate in remodeling of extracellular matrix co-operating with the matrix metalloproteinases (MMPs)
Domains: Lectin_C (PF00059), fn2 (PF00040)

Associated metabolites:
Calcium

Gene Ontology:
Function: sugar binding; carbohydrate binding; binding

References:
PMID 19159218, PMID 15489334, PMID 20388717, PMID 9734811, PMID 10636902, PMID 10683150, PMID 8702911, PMID 12068012, PMID 12399458, PMID 12972549

Protein: C-type mannose receptor 2 (gene MRC2, UniProt Q9UBG0, HMDBP07815, locus 17q23.2); also called C-type lectin domain family 13 member E, CD280 antigen, Endocytic receptor 180, Macrophage mannose receptor 2, UPAR-associated protein, Urokinase receptor-associated protein, Urokinase-type plasminogen activator receptor-associated protein